# tRNA pseudouridine 55 synthase (truB, PA4742)

Organism: Pseudomonas aeruginosa PAO1
Location: Cytoplasmic
General function: RNA metabolic process, cellular protein metabolic process, pseudouridine synthesis, RNA modification, RNA processing
Specific function: RNA binding, pseudouridine synthase activity